1-deoxy-D-xylulose 5-phosphate biosynthesis in Clostridium botulinum (strain Alaska E43 / Type E3)

Class: Metabolic intermediate biosynthesis

Sub-pathway: 1-deoxy-D-xylulose 5-phosphate from D-glyceraldehyde 3-phosphate and pyruvate
Step 1 of 1: 1-deoxy-D-xylulose-5-phosphate synthase, gene dxs (CLH_2166), UniProt B2V4R3, EC 2.2.1.7
  D-glyceraldehyde 3-phosphate + pyruvate + H(+) = 1-deoxy-D-xylulose 5-phosphate + CO2 [RHEA:12605]
  Cofactors: Mg(2+), thiamine diphosphate
  Function: Catalyzes the acyloin condensation reaction between C atoms 2 and 3 of pyruvate and glyceraldehyde 3-phosphate to yield 1-deoxy-D-xylulose-5-phosphate (DXP).
  Evidence for the pathway: by sequence model
